Candidate Homo sapiens genes, from OCR of the figure and alias matching: ADAM17, SLC25A15, AGTR2, SGCB

Caption: Axiopodia in BCs cross the TJs and are in contact with the lumen. Luminal ANGII stimulates AGTR2 in BCs and induces the production of NO, which then diffuses out to reach CCs, where it produces cGMP via activation of soluble guanylate cyclase (sGC). cGMP triggers V-ATPase apical accumulation and increases proton secretion by CCs. ANGII is produced by testicular ACE (t-ACE), which is attached to the sperm membrane via a GPI linker.
Paper: Epithelial dynamics in the epididymis: role in the maturation, protection and storage of spermatozoa. Sylvie Breton, et al. Andrology. ;7(5):631-643. PMC6688936, Figure 5)
Pathway figure: Epithelial dynamics in the epididymis: role in the maturation, protection and storage of spermatozoa
